# Klhl3 (kelch-like 3)

Organism: Mus musculus
Source: UbiBrowser, known E3 ligase substrates

E3 family: BTB_3

Substrates (1):
- Cldn8 (claudin 8): KLHL3 regulates paracellular chloride transport in the kidney by ubiquitination of claudin-8.; PMID 25831548
